MNXR194000: reaction in the MetaNetX namespace

Reaction: (25R)-3-oxocholest-4-en-26-oate (MNXM100988) [side 1] = (25R)-3-oxocholest-4-en-26-oate (MNXM100988) [side 2]
Mass and charge balanced. Transport between compartments.
Compounds:
- (25R)-3-oxocholest-4-en-26-oate (MNXM100988; chebi:71570), C27H41O3, charge -1, SMILES C[C@H](CCC[C@@H](C)[C@H]1CC[C@H]2[C@@H]3CCC4=CC(=O)CC[C@]4(C)[C@H]3CC[C@]12C)C(=O)[O-]

The same reaction in each source database:
- MetaCyc TRANS-RXN-406: (25R)-3-oxocholest-4-en-26-oate [outside] => (25R)-3-oxocholest-4-en-26-oate [inside]
